RHEA:22316: 13-hydroxydocosanoate 13-beta-glucosyltransferase

Enzyme classification: EC 2.4.1.158, 13-hydroxydocosanoate 13-beta-glucosyltransferase
Equation: 13-hydroxydocosanoate + UDP-alpha-D-glucose = 13-(beta-D-glucosyloxy)docosanoate + UDP + H(+)
Left side:
- 13-hydroxydocosanoate: CHEBI:11320; formula C22H43O3, charge -1; SMILES CCCCCCCCCC(O)CCCCCCCCCCCC(=O)[O-]
- UDP-alpha-D-glucose [UDP-α-D-glucose(2−)]: CHEBI:58885; formula C15H22N2O17P2, charge -2; SMILES O=c1ccn([C@@H]2O[C@H](COP(=O)([O-])OP(=O)([O-])O[C@H]3O[C@H](CO)[C@@H](O)[C@H](O)[C@H]3O)[C@@H](O)[C@H]2O)c(=O)[nH]1
Right side:
- 13-(beta-D-glucosyloxy)docosanoate [13-(β-D-glucosyloxy)docosanoate]: CHEBI:36487; formula C28H53O8, charge -1; SMILES CCCCCCCCCC(CCCCCCCCCCCC(=O)[O-])O[C@@H]1O[C@H](CO)[C@@H](O)[C@H](O)[C@H]1O
- UDP [UDP(3−)]: CHEBI:58223; formula C9H11N2O12P2, charge -3; SMILES O=c1ccn([C@@H]2O[C@H](COP(=O)([O-])OP(=O)([O-])[O-])[C@@H](O)[C@H]2O)c(=O)[nH]1
- H(+) [hydron]: CHEBI:15378; formula H, charge 1; SMILES [H+]
Reaction SMILES (left to right): CCCCCCCCCC(O)CCCCCCCCCCCC(=O)[O-].O=C1C=CN([C@@H]2O[C@H](COP(=O)([O-])OP(=O)([O-])O[C@H]3O[C@H](CO)[C@@H](O)[C@H](O)[C@H]3O)[C@@H](O)[C@H]2O)C(=O)N1>>CCCCCCCCCC(CCCCCCCCCCCC(=O)[O-])O[C@@H]1O[C@H](CO)[C@@H](O)[C@H](O)[C@H]1O.O=C1C=CN([C@@H]2O[C@H](COP(=O)([O-])OP(=O)([O-])[O-])[C@@H](O)[C@H]2O)C(=O)N1.[H+]
Status: approved, chemically balanced.
Gene Ontology function: GO:0047229 13-hydroxydocosanoate 13-beta-glucosyltransferase activity
Cross-references: MetaCyc HYDROXYDOCOSANOATE-TRANS-RXN; KEGG R04127

Literature: PMID:6213610
